Compound: CI Basic red 9
KEGG compound C19210

Properties:
- Formula: C19H17N3. HCl
- Exact mass: 323.1189
- Mol weight: 323.82

Cross-references:
- CAS: 569-61-9
- PubChem: 124489882
